Isatuximab (USAN/INN)
KEGG drug D11050
Also called: Isatuximab (genetical recombination) (JAN); Isatuximab-irfc; Sarclisa (TN)

## Properties
  Type: Peptide Monoclonal antibody
  Sequence: (A chain) QVQLVQSGAE VAKPGTSVKL SCKASGYTFT DYWMQWVKQR PGQGLEWIGT IYPGDGDTGY AQKFQGKATL TADKSSKTVY MHLSSLASED SAVYYCARGD YYGSNSLDYW GQGTSVTVSS ASTKGPSVFP LAPSSKSTSG GTAALGCLVK DYFPEPVTVS WNSGALTSGV HTFPAVLQSS GLYSLSSVVT VPSSSLGTQT YICNVNHKPS NTKVDKKVEP KSCDKTHTCP PCPAPELLGG PSVFLFPPKP KDTLMISRTP EVTCVVVDVS HEDPEVKFNW YVDGVEVHNA KTKPREEQYN STYRVVSVLT VLHQDWLNGK EYKCKVSNKA LPAPIEKTIS KAKGQPREPQ VYTLPPSRDE LTKNQVSLTC LVKGFYPSDI AVEWESNGQP ENNYKTTPPV LDSDGSFFLY SKLTVDKSRW QQGNVFSCSV MHEALHNHYT QKSLSLSPGK (B chain) QVQLVQSGAE VAKPGTSVKL SCKASGYTFT DYWMQWVKQR PGQGLEWIGT IYPGDGDTGY AQKFQGKATL TADKSSKTVY MHLSSLASED SAVYYCARGD YYGSNSLDYW GQGTSVTVSS ASTKGPSVFP LAPSSKSTSG GTAALGCLVK DYFPEPVTVS WNSGALTSGV HTFPAVLQSS GLYSLSSVVT VPSSSLGTQT YICNVNHKPS NTKVDKKVEP KSCDKTHTCP PCPAPELLGG PSVFLFPPKP KDTLMISRTP EVTCVVVDVS HEDPEVKFNW YVDGVEVHNA KTKPREEQYN STYRVVSVLT VLHQDWLNGK EYKCKVSNKA LPAPIEKTIS KAKGQPREPQ VYTLPPSRDE LTKNQVSLTC LVKGFYPSDI AVEWESNGQP ENNYKTTPPV LDSDGSFFLY SKLTVDKSRW QQGNVFSCSV MHEALHNHYT QKSLSLSPGK (C chain) DIVMTQSHLS MSTSLGDPVS ITCKASQDVS TVVAWYQQKP GQSPRRLIYS ASYRYIGVPD RFTGSGAGTD FTFTISSVQA EDLAVYYCQQ HYSPPYTFGG GTKLEIKRTV AAPSVFIFPP SDEQLKSGTA SVVCLLNNFY PREAKVQWKV DNALQSGNSQ ESVTEQDSKD STYSLSSTLT LSKADYEKHK VYACEVTHQG LSSPVTKSFN RGEC (D chain) DIVMTQSHLS MSTSLGDPVS ITCKASQDVS TVVAWYQQKP GQSPRRLIYS ASYRYIGVPD RFTGSGAGTD FTFTISSVQA EDLAVYYCQQ HYSPPYTFGG GTKLEIKRTV AAPSVFIFPP SDEQLKSGTA SVVCLLNNFY PREAKVQWKV DNALQSGNSQ ESVTEQDSKD STYSLSSTLT LSKADYEKHK VYACEVTHQG LSSPVTKSFN RGEC (Disulfide bridge: A22-A96, A147-A203, A223-C214, A229-B229, A232-B232, A264-A324, A370-A428, B22-B96, B147-B203, B223-D214, B264-B324, B370-B428, C23-C88, C134-C194, D23-D88, D134-D194)

## Efficacy
  Antineoplastic, Anti-CD38 antibody

## Diseases
  Multiple myeloma

## Targets
  CD38

## Pathways of the targets
  Hematopoietic cell lineage (hsa04640)

## Classification
  Anatomical Therapeutic Chemical (ATC) classification > L ANTINEOPLASTIC AND IMMUNOMODULATING AGENTS > L01 ANTINEOPLASTIC AGENTS > L01F MONOCLONAL ANTIBODIES AND ANTIBODY DRUG CONJUGATES > L01FC CD38 (Clusters of Differentiation 38) inhibitors > L01FC02 Isatuximab
  USP drug classification > Antineoplastics > Monoclonal Antibody/Antibody-Drug Conjugate > Anti-CD38 Antibodies > Isatuximab
  Therapeutic category of drugs in Japan > 4  Agents affecting cellular function > 42  Antineoplastics > 429  Miscellaneous > 4291  Other Antitumors
  Target-based classification of drugs > Enzymes > Hydrolases (EC3) > ADP-ribosyl cyclase > CD38
  New drug approvals in the USA [br08319.html] > New molecular entities and new therapeutic biological products
  New drug approvals in Europe [br08329.html] > European public assessment reports (EPAR) authorised medicine
  New drug approvals in Japan [br08318.html] > Drugs with new active ingredients
  New drug approvals in the USA, Europe and Japan [br08328.html] > Approval dates by FDA, EMA and PMDA

## Comment
  Therapeutic category: 4291
  ATC code: L01FC02
  Product: D11050<JP/US>

## Cross-references
  CAS: 1461640-62-9
  PubChem: 363669763
